One subsystem of Moore2023 - Gloeocapsopsis dulcis model  (BioModels MODEL2303050001), a genome-scale metabolic model of Gloeocapsopsis dulcis: 1 reaction.
The model assigns no subsystems; reactions are grouped by the KEGG pathway of their KEGG reaction, so a group may be only a fragment of its pathway.

reaction | equation | compartment | EC | gene rule | PMID
Urea amidohydrolase | H2O + 2 H+ + Urea -> CO2 + 2 NH3 | cytosol | 3.5.1.5 | - | -

Subsystem: Atrazine degradation